Organism: Homo sapiens

Complexes listed under this subunit:
1. Intraflagellar transport complex B peripheral subcomplex: IFT20, Ift38, IFT54, [this subunit], IFT80, IFT172 [CORUM; PMID 26980730]
2. Intraflagellar transport complex B: IFT56, IFT88, IFT20, IFT70B, Ift38, IFT54, IFT81, IFT74, IFT27, IFT22, IFT46, [this subunit], IFT80, IFT172, IFT52, IFT25 [CORUM; PMID 26980730]
3. Intraflagellar transport complex B: IFT56, IFT88, IFT20, IFT70B, IFT54, IFT81, IFT38, IFT74, IFT27, IFT22, IFT46, [this subunit], IFT80, IFT172, IFT52, IFT25 [ComplexPortal; PMID 23945166, 29272450, 26980730, 14755292, 26498262, 22118932]

Subunit: IFT57